Testosterone 17-beta-dehydrogenase 3 (gene HSD17B3, UniProt P37058, HMDBP00846, locus 9q22); also called 17-beta-HSD 3, 17-beta-hydroxysteroid dehydrogenase type 3, Testicular 17-beta-hydroxysteroid dehydrogenase

Organism: Homo sapiens
Type: enzyme
EC: 1.1.1.62, 1.1.1.64
General function: Involved in oxidoreductase activity
Specific function: Favors the reduction of androstenedione to testosterone. Uses NADPH while the two other EDH17B enzymes use NADH.
Domains: adh_short (PF00106)

Reactions
reaction R01838 (experimental data)

Associated metabolites
Androstenedione (PMID 11158067); 5-Androstenediol; NADH; NADP; NADPH; Testosterone; Testosterone sulfate; Hydrogen Ion

Pathways
17-Beta Hydroxysteroid Dehydrogenase III Deficiency (SMP00356); Androgen and Estrogen Metabolism (SMP00068); Androstenedione Metabolism (SMP30406); Aromatase deficiency (SMP00565); Steroid hormone biosynthesis (map00140); testosterone biosynthesis

Gene Ontology
Biological process: testosterone biosynthetic process; response to arsenic-containing substance; response to vitamin E; response to herbicide; response to corticosterone stimulus; response to estrogen stimulus; response to ethanol; response to cadmium ion; androgen biosynthetic process; small molecule metabolic process; cellular response to gonadotropin stimulus; response to lead ion; response to fatty acid; response to activity; male genitalia development; organic acid metabolic process; insecticide metabolic process; response to L-ascorbic acid; response to fungicide; phenol-containing compound metabolic process; Leydig cell differentiation; hippocampus development; cellular response to antibiotic; biphenyl metabolic process
Cellular component: endoplasmic reticulum membrane
Function: catalytic activity; oxidoreductase activity; binding
Molecular function: estradiol 17-beta-dehydrogenase activity; testosterone 17-beta-dehydrogenase (NAD+) activity; nucleotide binding; testosterone 17-beta-dehydrogenase (NADP+) activity
Process: metabolic process; oxidation reduction

References
PMID 15489334, PMID 8075637, PMID 8550739, PMID 9758445, PMID 9709959, PMID 11158067